# CDKN1B loss
KEGG variant 1027v1, Homo sapiens
Type: 
Gene: CDKN1B  cyclin-dependent kinase inhibitor 1B

Variations:
  Allelic loss on 12p12-13

Networks:
  Cell cycle (cancer) (nt06230)
  Prostate cancer (nt06272)

Diseases:
  Prostate cancer (H00024)

References:
  Nelson WG et al. Prostate cancer. N Engl J Med 349:366-81 (2003) doi:10.1056/NEJMra021562
  Kibel AS et al. Loss of heterozygosity at 12P12-13 in primary and metastatic prostate adenocarcinoma. J Urol 164:192-6 (2000) doi:10.1016/S0022-5347(05)67493-9
